Glycan: (Gal)1 (GalNAc)1 (LFuc)1 (Neu5Ac)1
KEGG glycan G11701

## Properties
* Mass: 820.8
* Composition: (Gal)1 (GalNAc)1 (LFuc)1 (Neu5Ac)1

## Cross-references
* GlyTouCan: G89104MS
* JCGGDB: JCGG-STR015675

## References
* Schulz BL et al. Identification of two highly sialylated human tear-fluid DMBT1 isoforms: the major high-molecular-mass glycoproteins in human tears. Biochem J 366:511-20 (2002) PMID:12015815
